BioModels MODEL1112100000: Jönsson2005_WUSCHELexpression_ShootApicalMeristem (part 7 of 29)

Publication: PMID 15961462

This is a Systems Biology Markup Language (SBML) file, generated by MathSBML 2.5.13 (4 May 2006) 13-May-2006 20:05:11.205513. SBML is a form of XML, and most XML files will not display properly in an internet browser. To view the contents of an XML file use the "Page Source" or equivalent button on you browser.

268. Removal of Wus in Cell 15: Wuschel in Cell 15 [Cell 15] => (nothing)
   rate = dw * Wus_15
269. Removal of Wus in Cell 16: Wuschel in Cell 16 [Cell 16] => (nothing)
   rate = dw * Wus_16
270. Removal of Wus in Cell 17: Wuschel in Cell 17 [Cell 17] => (nothing)
   rate = dw * Wus_17
271. Removal of Wus in Cell 18: Wuschel in Cell 18 [Cell 18] => (nothing)
   rate = dw * Wus_18
272. Removal of Wus in Cell 19: Wuschel in Cell 19 [Cell 19] => (nothing)
   rate = dw * Wus_19
273. Removal of Wus in Cell 20: Wuschel in Cell 20 [Cell 20] => (nothing)
   rate = dw * Wus_20
274. Removal of Wus in Cell 21: Wuschel in Cell 21 [Cell 21] => (nothing)
   rate = dw * Wus_21
275. Removal of Wus in Cell 22: Wuschel in Cell 22 [Cell 22] => (nothing)
   rate = dw * Wus_22
276. Removal of Wus in Cell 23: Wuschel in Cell 23 [Cell 23] => (nothing)
   rate = dw * Wus_23
277. Removal of Wus in Cell 24: Wuschel in Cell 24 [Cell 24] => (nothing)
   rate = dw * Wus_24
278. Removal of Wus in Cell 25: Wuschel in Cell 25 [Cell 25] => (nothing)
   rate = dw * Wus_25
279. Removal of Wus in Cell 26: Wuschel in Cell 26 [Cell 26] => (nothing)
   rate = dw * Wus_26
280. Removal of Wus in Cell 27: Wuschel in Cell 27 [Cell 27] => (nothing)
   rate = dw * Wus_27
281. Removal of Wus in Cell 28: Wuschel in Cell 28 [Cell 28] => (nothing)
   rate = dw * Wus_28
282. Removal of Wus in Cell 29: Wuschel in Cell 29 [Cell 29] => (nothing)
   rate = dw * Wus_29
283. Removal of Wus in Cell 30: Wuschel in Cell 30 [Cell 30] => (nothing)
   rate = dw * Wus_30
284. Removal of Wus in Cell 31: Wuschel in Cell 31 [Cell 31] => (nothing)
   rate = dw * Wus_31
285. Removal of Wus in Cell 32: Wuschel in Cell 32 [Cell 32] => (nothing)
   rate = dw * Wus_32
286. Removal of Wus in Cell 33: Wuschel in Cell 33 [Cell 33] => (nothing)
   rate = dw * Wus_33
287. Removal of Wus in Cell 34: Wuschel in Cell 34 [Cell 34] => (nothing)
   rate = dw * Wus_34
288. Removal of Wus in Cell 35: Wuschel in Cell 35 [Cell 35] => (nothing)
   rate = dw * Wus_35
289. Removal of Wus in Cell 36: Wuschel in Cell 36 [Cell 36] => (nothing)
   rate = dw * Wus_36
290. Removal of Wus in Cell 37: Wuschel in Cell 37 [Cell 37] => (nothing)
   rate = dw * Wus_37
291. Removal of Wus in Cell 38: Wuschel in Cell 38 [Cell 38] => (nothing)
   rate = dw * Wus_38
292. Removal of Wus in Cell 39: Wuschel in Cell 39 [Cell 39] => (nothing)
   rate = dw * Wus_39
293. Removal of Wus in Cell 40: Wuschel in Cell 40 [Cell 40] => (nothing)
   rate = dw * Wus_40
294. Removal of Wus in Cell 41: Wuschel in Cell 41 [Cell 41] => (nothing)
   rate = dw * Wus_41
295. Removal of Wus in Cell 42: Wuschel in Cell 42 [Cell 42] => (nothing)
   rate = dw * Wus_42
296. Removal of Wus in Cell 43: Wuschel in Cell 43 [Cell 43] => (nothing)
   rate = dw * Wus_43
297. Removal of Wus in Cell 44: Wuschel in Cell 44 [Cell 44] => (nothing)
   rate = dw * Wus_44
298. Removal of Wus in Cell 45: Wuschel in Cell 45 [Cell 45] => (nothing)
   rate = dw * Wus_45
299. Removal of Wus in Cell 46: Wuschel in Cell 46 [Cell 46] => (nothing)
   rate = dw * Wus_46
300. Removal of Wus in Cell 47: Wuschel in Cell 47 [Cell 47] => (nothing)
   rate = dw * Wus_47
301. Removal of Wus in Cell 48: Wuschel in Cell 48 [Cell 48] => (nothing)
   rate = dw * Wus_48
302. Removal of Wus in Cell 49: Wuschel in Cell 49 [Cell 49] => (nothing)
   rate = dw * Wus_49
303. Removal of Wus in Cell 50: Wuschel in Cell 50 [Cell 50] => (nothing)
   rate = dw * Wus_50
304. Removal of Wus in Cell 51: Wuschel in Cell 51 [Cell 51] => (nothing)
   rate = dw * Wus_51
305. Removal of Wus in Cell 52: Wuschel in Cell 52 [Cell 52] => (nothing)
   rate = dw * Wus_52
306. Removal of Wus in Cell 53: Wuschel in Cell 53 [Cell 53] => (nothing)
   rate = dw * Wus_53
307. Removal of Wus in Cell 54: Wuschel in Cell 54 [Cell 54] => (nothing)
   rate = dw * Wus_54
308. Removal of Wus in Cell 55: Wuschel in Cell 55 [Cell 55] => (nothing)
   rate = dw * Wus_55
309. Removal of Wus in Cell 56: Wuschel in Cell 56 [Cell 56] => (nothing)
   rate = dw * Wus_56
310. Removal of Wus in Cell 57: Wuschel in Cell 57 [Cell 57] => (nothing)
   rate = dw * Wus_57
311. Removal of Wus in Cell 58: Wuschel in Cell 58 [Cell 58] => (nothing)
   rate = dw * Wus_58
312. Removal of Wus in Cell 59: Wuschel in Cell 59 [Cell 59] => (nothing)
   rate = dw * Wus_59
313. Removal of Wus in Cell 60: Wuschel in Cell 60 [Cell 60] => (nothing)
   rate = dw * Wus_60
314. Removal of Wus in Cell 61: Wuschel in Cell 61 [Cell 61] => (nothing)
   rate = dw * Wus_61
315. Removal of Wus in Cell 62: Wuschel in Cell 62 [Cell 62] => (nothing)
   rate = dw * Wus_62
316. Removal of Wus in Cell 63: Wuschel in Cell 63 [Cell 63] => (nothing)
   rate = dw * Wus_63
317. Removal of Wus in Cell 64: Wuschel in Cell 64 [Cell 64] => (nothing)
   rate = dw * Wus_64
318. Removal of Wus in Cell 65: Wuschel in Cell 65 [Cell 65] => (nothing)
   rate = dw * Wus_65
319. Removal of Wus in Cell 66: Wuschel in Cell 66 [Cell 66] => (nothing)
   rate = dw * Wus_66
320. Removal of Wus in Cell 67: Wuschel in Cell 67 [Cell 67] => (nothing)
   rate = dw * Wus_67
321. Removal of Wus in Cell 68: Wuschel in Cell 68 [Cell 68] => (nothing)
   rate = dw * Wus_68
322. Removal of Wus in Cell 69: Wuschel in Cell 69 [Cell 69] => (nothing)
   rate = dw * Wus_69
323. Removal of Wus in Cell 70: Wuschel in Cell 70 [Cell 70] => (nothing)
   rate = dw * Wus_70
324. Removal of Wus in Cell 71: Wuschel in Cell 71 [Cell 71] => (nothing)
   rate = dw * Wus_71
325. Removal of Wus in Cell 72: Wuschel in Cell 72 [Cell 72] => (nothing)
   rate = dw * Wus_72
326. Removal of Wus in Cell 73: Wuschel in Cell 73 [Cell 73] => (nothing)
   rate = dw * Wus_73
327. Removal of Wus in Cell 74: Wuschel in Cell 74 [Cell 74] => (nothing)
   rate = dw * Wus_74
328. Removal of Wus in Cell 75: Wuschel in Cell 75 [Cell 75] => (nothing)
   rate = dw * Wus_75
329. Removal of Wus in Cell 76: Wuschel in Cell 76 [Cell 76] => (nothing)
   rate = dw * Wus_76
330. Removal of Wus in Cell 77: Wuschel in Cell 77 [Cell 77] => (nothing)
   rate = dw * Wus_77
331. Removal of Wus in Cell 78: Wuschel in Cell 78 [Cell 78] => (nothing)
   rate = dw * Wus_78
332. Removal of Wus in Cell 79: Wuschel in Cell 79 [Cell 79] => (nothing)
   rate = dw * Wus_79
333. Removal of Wus in Cell 80: Wuschel in Cell 80 [Cell 80] => (nothing)
   rate = dw * Wus_80
334. Removal of Wus in Cell 81: Wuschel in Cell 81 [Cell 81] => (nothing)
   rate = dw * Wus_81
335. Removal of Wus in Cell 82: Wuschel in Cell 82 [Cell 82] => (nothing)
   rate = dw * Wus_82
336. Removal of Wus in Cell 83: Wuschel in Cell 83 [Cell 83] => (nothing)
   rate = dw * Wus_83
337. Removal of Wus in Cell 84: Wuschel in Cell 84 [Cell 84] => (nothing)
   rate = dw * Wus_84
338. Removal of Wus in Cell 85: Wuschel in Cell 85 [Cell 85] => (nothing)
   rate = dw * Wus_85
339. Removal of Wus in Cell 86: Wuschel in Cell 86 [Cell 86] => (nothing)
   rate = dw * Wus_86
340. Removal of Wus in Cell 87: Wuschel in Cell 87 [Cell 87] => (nothing)
   rate = dw * Wus_87
341. Removal of Wus in Cell 88: Wuschel in Cell 88 [Cell 88] => (nothing)
   rate = dw * Wus_88
342. Removal of Wus in Cell 89: Wuschel in Cell 89 [Cell 89] => (nothing)
   rate = dw * Wus_89
343. Removal of Wus in Cell 90: Wuschel in Cell 90 [Cell 90] => (nothing)
   rate = dw * Wus_90
344. Removal of Wus in Cell 91: Wuschel in Cell 91 [Cell 91] => (nothing)
   rate = dw * Wus_91
345. Removal of Wus in Cell 92: Wuschel in Cell 92 [Cell 92] => (nothing)
   rate = dw * Wus_92
346. Removal of Wus in Cell 93: Wuschel in Cell 93 [Cell 93] => (nothing)
   rate = dw * Wus_93
347. Removal of Wus in Cell 94: Wuschel in Cell 94 [Cell 94] => (nothing)
   rate = dw * Wus_94
348. Removal of Wus in Cell 95: Wuschel in Cell 95 [Cell 95] => (nothing)
   rate = dw * Wus_95
349. Removal of Wus in Cell 96: Wuschel in Cell 96 [Cell 96] => (nothing)
   rate = dw * Wus_96
350. Removal of Wus in Cell 97: Wuschel in Cell 97 [Cell 97] => (nothing)
   rate = dw * Wus_97
351. Removal of Wus in Cell 98: Wuschel in Cell 98 [Cell 98] => (nothing)
   rate = dw * Wus_98
352. Removal of Wus in Cell 99: Wuschel in Cell 99 [Cell 99] => (nothing)
   rate = dw * Wus_99
353. Removal of Wus in Cell 100: Wuschel in Cell 100 [Cell 100] => (nothing)
   rate = dw * Wus_100
354. Removal of Wus in Cell 101: Wuschel in Cell 101 [Cell 101] => (nothing)
   rate = dw * Wus_101
355. Removal of Wus in Cell 102: Wuschel in Cell 102 [Cell 102] => (nothing)
   rate = dw * Wus_102
356. Removal of Wus in Cell 103: Wuschel in Cell 103 [Cell 103] => (nothing)
   rate = dw * Wus_103
357. Removal of Wus in Cell 104: Wuschel in Cell 104 [Cell 104] => (nothing)
   rate = dw * Wus_104
358. Removal of Wus in Cell 105: Wuschel in Cell 105 [Cell 105] => (nothing)
   rate = dw * Wus_105
359. Removal of Wus in Cell 106: Wuschel in Cell 106 [Cell 106] => (nothing)
   rate = dw * Wus_106
360. Removal of Wus in Cell 107: Wuschel in Cell 107 [Cell 107] => (nothing)
   rate = dw * Wus_107
361. Removal of Wus in Cell 108: Wuschel in Cell 108 [Cell 108] => (nothing)
   rate = dw * Wus_108
362. Removal of Wus in Cell 109: Wuschel in Cell 109 [Cell 109] => (nothing)
   rate = dw * Wus_109
363. Removal of Wus in Cell 110: Wuschel in Cell 110 [Cell 110] => (nothing)
   rate = dw * Wus_110
364. Removal of Wus in Cell 111: Wuschel in Cell 111 [Cell 111] => (nothing)
   rate = dw * Wus_111
365. Removal of Wus in Cell 112: Wuschel in Cell 112 [Cell 112] => (nothing)
   rate = dw * Wus_112
366. Removal of Wus in Cell 113: Wuschel in Cell 113 [Cell 113] => (nothing)
   rate = dw * Wus_113
367. Removal of Wus in Cell 114: Wuschel in Cell 114 [Cell 114] => (nothing)
   rate = dw * Wus_114
368. Removal of Wus in Cell 115: Wuschel in Cell 115 [Cell 115] => (nothing)
   rate = dw * Wus_115
369. Removal of Wus in Cell 116: Wuschel in Cell 116 [Cell 116] => (nothing)
   rate = dw * Wus_116
370. Removal of Wus in Cell 117: Wuschel in Cell 117 [Cell 117] => (nothing)
   rate = dw * Wus_117
371. Removal of Wus in Cell 118: Wuschel in Cell 118 [Cell 118] => (nothing)
   rate = dw * Wus_118
372. Removal of Wus in Cell 119: Wuschel in Cell 119 [Cell 119] => (nothing)
   rate = dw * Wus_119
373. Removal of Wus in Cell 120: Wuschel in Cell 120 [Cell 120] => (nothing)
   rate = dw * Wus_120
374. Removal of Wus in Cell 121: Wuschel in Cell 121 [Cell 121] => (nothing)
   rate = dw * Wus_121
375. Removal of Wus in Cell 122: Wuschel in Cell 122 [Cell 122] => (nothing)
   rate = dw * Wus_122
376. Removal of Wus in Cell 123: Wuschel in Cell 123 [Cell 123] => (nothing)
   rate = dw * Wus_123
377. Removal of Wus in Cell 124: Wuschel in Cell 124 [Cell 124] => (nothing)
   rate = dw * Wus_124
378. Removal of Wus in Cell 125: Wuschel in Cell 125 [Cell 125] => (nothing)
   rate = dw * Wus_125
379. Removal of Wus in Cell 126: Wuschel in Cell 126 [Cell 126] => (nothing)
   rate = dw * Wus_126
380. Removal of Wus in Cell 127: Wuschel in Cell 127 [Cell 127] => (nothing)
   rate = dw * Wus_127
381. Removal of Wus in Cell 128: Wuschel in Cell 128 [Cell 128] => (nothing)
   rate = dw * Wus_128
382. Removal of Wus in Cell 129: Wuschel in Cell 129 [Cell 129] => (nothing)
   rate = dw * Wus_129
383. Removal of Wus in Cell 130: Wuschel in Cell 130 [Cell 130] => (nothing)
   rate = dw * Wus_130
384. Removal of Wus in Cell 131: Wuschel in Cell 131 [Cell 131] => (nothing)
   rate = dw * Wus_131
385. Removal of Wus in Cell 132: Wuschel in Cell 132 [Cell 132] => (nothing)
   rate = dw * Wus_132
386. Removal of Wus in Cell 133: Wuschel in Cell 133 [Cell 133] => (nothing)
   rate = dw * Wus_133
387. Removal of Wus in Cell 134: Wuschel in Cell 134 [Cell 134] => (nothing)
   rate = dw * Wus_134
388. Removal of Wus in Cell 135: Wuschel in Cell 135 [Cell 135] => (nothing)
   rate = dw * Wus_135
389. Removal of Wus in Cell 136: Wuschel in Cell 136 [Cell 136] => (nothing)
   rate = dw * Wus_136
390. Removal of Wus in Cell 137: Wuschel in Cell 137 [Cell 137] => (nothing)
   rate = dw * Wus_137
391. Removal of Wus in Cell 138: Wuschel in Cell 138 [Cell 138] => (nothing)
   rate = dw * Wus_138
392. Removal of Wus in Cell 139: Wuschel in Cell 139 [Cell 139] => (nothing)
   rate = dw * Wus_139
393. Removal of Wus in Cell 140: Wuschel in Cell 140 [Cell 140] => (nothing)
   rate = dw * Wus_140
394. Removal of Wus in Cell 141: Wuschel in Cell 141 [Cell 141] => (nothing)
   rate = dw * Wus_141
395. Removal of Wus in Cell 142: Wuschel in Cell 142 [Cell 142] => (nothing)
   rate = dw * Wus_142
396. Removal of Wus in Cell 143: Wuschel in Cell 143 [Cell 143] => (nothing)
   rate = dw * Wus_143
397. Removal of Wus in Cell 144: Wuschel in Cell 144 [Cell 144] => (nothing)
   rate = dw * Wus_144
398. Removal of Wus in Cell 145: Wuschel in Cell 145 [Cell 145] => (nothing)
   rate = dw * Wus_145
399. Removal of Wus in Cell 146: Wuschel in Cell 146 [Cell 146] => (nothing)
   rate = dw * Wus_146
400. Removal of Wus in Cell 147: Wuschel in Cell 147 [Cell 147] => (nothing)
   rate = dw * Wus_147
401. Removal of Wus in Cell 148: Wuschel in Cell 148 [Cell 148] => (nothing)
   rate = dw * Wus_148
402. Removal of Wus in Cell 149: Wuschel in Cell 149 [Cell 149] => (nothing)
   rate = dw * Wus_149
403. Removal of Wus in Cell 150: Wuschel in Cell 150 [Cell 150] => (nothing)
   rate = dw * Wus_150
404. Removal of Wus in Cell 151: Wuschel in Cell 151 [Cell 151] => (nothing)
   rate = dw * Wus_151
405. Removal of Wus in Cell 152: Wuschel in Cell 152 [Cell 152] => (nothing)
   rate = dw * Wus_152
406. Removal of Wus in Cell 153: Wuschel in Cell 153 [Cell 153] => (nothing)
   rate = dw * Wus_153
407. Removal of Wus in Cell 154: Wuschel in Cell 154 [Cell 154] => (nothing)
   rate = dw * Wus_154
408. Removal of Wus in Cell 155: Wuschel in Cell 155 [Cell 155] => (nothing)
   rate = dw * Wus_155
409. Removal of Wus in Cell 156: Wuschel in Cell 156 [Cell 156] => (nothing)
   rate = dw * Wus_156
410. Removal of Wus in Cell 157: Wuschel in Cell 157 [Cell 157] => (nothing)
   rate = dw * Wus_157
411. Removal of Wus in Cell 158: Wuschel in Cell 158 [Cell 158] => (nothing)
   rate = dw * Wus_158
412. Removal of Wus in Cell 159: Wuschel in Cell 159 [Cell 159] => (nothing)
   rate = dw * Wus_159
413. Removal of Wus in Cell 160: Wuschel in Cell 160 [Cell 160] => (nothing)
   rate = dw * Wus_160
414. Removal of Wus in Cell 161: Wuschel in Cell 161 [Cell 161] => (nothing)
   rate = dw * Wus_161
415. Removal of Wus in Cell 162: Wuschel in Cell 162 [Cell 162] => (nothing)
   rate = dw * Wus_162
416. Removal of Wus in Cell 163: Wuschel in Cell 163 [Cell 163] => (nothing)
   rate = dw * Wus_163
417. Removal of Wus in Cell 164: Wuschel in Cell 164 [Cell 164] => (nothing)
   rate = dw * Wus_164
418. Removal of Wus in Cell 165: Wuschel in Cell 165 [Cell 165] => (nothing)
   rate = dw * Wus_165
419. Removal of Wus in Cell 166: Wuschel in Cell 166 [Cell 166] => (nothing)
   rate = dw * Wus_166
420. Removal of Wus in Cell 167: Wuschel in Cell 167 [Cell 167] => (nothing)
   rate = dw * Wus_167
421. Removal of Wus in Cell 168: Wuschel in Cell 168 [Cell 168] => (nothing)
   rate = dw * Wus_168
422. Removal of Wus in Cell 169: Wuschel in Cell 169 [Cell 169] => (nothing)
   rate = dw * Wus_169
423. Removal of Wus in Cell 170: Wuschel in Cell 170 [Cell 170] => (nothing)
   rate = dw * Wus_170
424. Removal of Wus in Cell 171: Wuschel in Cell 171 [Cell 171] => (nothing)
   rate = dw * Wus_171
425. Removal of Wus in Cell 172: Wuschel in Cell 172 [Cell 172] => (nothing)
   rate = dw * Wus_172
426. Removal of Wus in Cell 173: Wuschel in Cell 173 [Cell 173] => (nothing)
   rate = dw * Wus_173
427. Removal of Wus in Cell 174: Wuschel in Cell 174 [Cell 174] => (nothing)
   rate = dw * Wus_174
428. Removal of Wus in Cell 175: Wuschel in Cell 175 [Cell 175] => (nothing)
   rate = dw * Wus_175
429. Removal of Wus in Cell 176: Wuschel in Cell 176 [Cell 176] => (nothing)
   rate = dw * Wus_176
430. Removal of Wus in Cell 177: Wuschel in Cell 177 [Cell 177] => (nothing)
   rate = dw * Wus_177
431. Removal of Wus in Cell 178: Wuschel in Cell 178 [Cell 178] => (nothing)
   rate = dw * Wus_178
432. Removal of Wus in Cell 179: Wuschel in Cell 179 [Cell 179] => (nothing)
   rate = dw * Wus_179
433. Removal of Wus in Cell 180: Wuschel in Cell 180 [Cell 180] => (nothing)
   rate = dw * Wus_180
434. Removal of Wus in Cell 181: Wuschel in Cell 181 [Cell 181] => (nothing)
   rate = dw * Wus_181
435. Removal of Wus in Cell 182: Wuschel in Cell 182 [Cell 182] => (nothing)
   rate = dw * Wus_182
436. Removal of Wus in Cell 183: Wuschel in Cell 183 [Cell 183] => (nothing)
   rate = dw * Wus_183
437. Removal of Wus in Cell 184: Wuschel in Cell 184 [Cell 184] => (nothing)
   rate = dw * Wus_184
438. Removal of Wus in Cell 185: Wuschel in Cell 185 [Cell 185] => (nothing)
   rate = dw * Wus_185
439. Removal of Wus in Cell 186: Wuschel in Cell 186 [Cell 186] => (nothing)
   rate = dw * Wus_186
440. Removal of Wus in Cell 187: Wuschel in Cell 187 [Cell 187] => (nothing)
   rate = dw * Wus_187
441. Removal of Wus in Cell 188: Wuschel in Cell 188 [Cell 188] => (nothing)
   rate = dw * Wus_188
442. Removal of Wus in Cell 189: Wuschel in Cell 189 [Cell 189] => (nothing)
   rate = dw * Wus_189
443. Removal of Wus in Cell 190: Wuschel in Cell 190 [Cell 190] => (nothing)
   rate = dw * Wus_190
444. Removal of Wus in Cell 191: Wuschel in Cell 191 [Cell 191] => (nothing)
   rate = dw * Wus_191
445. Removal of Wus in Cell 192: Wuschel in Cell 192 [Cell 192] => (nothing)
   rate = dw * Wus_192
446. Removal of Wus in Cell 193: Wuschel in Cell 193 [Cell 193] => (nothing)
   rate = dw * Wus_193
447. Removal of Wus in Cell 194: Wuschel in Cell 194 [Cell 194] => (nothing)
   rate = dw * Wus_194
448. Removal of Wus in Cell 195: Wuschel in Cell 195 [Cell 195] => (nothing)
   rate = dw * Wus_195
449. Removal of Wus in Cell 196: Wuschel in Cell 196 [Cell 196] => (nothing)
   rate = dw * Wus_196
450. Removal of Wus in Cell 197: Wuschel in Cell 197 [Cell 197] => (nothing)
   rate = dw * Wus_197
451. Removal of Wus in Cell 198: Wuschel in Cell 198 [Cell 198] => (nothing)
   rate = dw * Wus_198
452. Removal of Wus in Cell 199: Wuschel in Cell 199 [Cell 199] => (nothing)
   rate = dw * Wus_199
453. Removal of Wus in Cell 200: Wuschel in Cell 200 [Cell 200] => (nothing)
   rate = dw * Wus_200
454. Removal of Wus in Cell 201: Wuschel in Cell 201 [Cell 201] => (nothing)
   rate = dw * Wus_201
455. Removal of Wus in Cell 202: Wuschel in Cell 202 [Cell 202] => (nothing)
   rate = dw * Wus_202
456. Removal of Wus in Cell 203: Wuschel in Cell 203 [Cell 203] => (nothing)
   rate = dw * Wus_203
457. Removal of Wus in Cell 204: Wuschel in Cell 204 [Cell 204] => (nothing)
   rate = dw * Wus_204
458. Removal of Wus in Cell 205: Wuschel in Cell 205 [Cell 205] => (nothing)
   rate = dw * Wus_205
459. Removal of Wus in Cell 206: Wuschel in Cell 206 [Cell 206] => (nothing)
   rate = dw * Wus_206
460. Removal of Wus in Cell 207: Wuschel in Cell 207 [Cell 207] => (nothing)
   rate = dw * Wus_207
461. Removal of Wus in Cell 208: Wuschel in Cell 208 [Cell 208] => (nothing)
   rate = dw * Wus_208
462. Removal of Wus in Cell 209: Wuschel in Cell 209 [Cell 209] => (nothing)
   rate = dw * Wus_209
463. Removal of Wus in Cell 210: Wuschel in Cell 210 [Cell 210] => (nothing)
   rate = dw * Wus_210
464. Removal of Wus in Cell 211: Wuschel in Cell 211 [Cell 211] => (nothing)
   rate = dw * Wus_211
465. Removal of Wus in Cell 212: Wuschel in Cell 212 [Cell 212] => (nothing)
   rate = dw * Wus_212
466. Removal of Wus in Cell 213: Wuschel in Cell 213 [Cell 213] => (nothing)
   rate = dw * Wus_213
467. Removal of Wus in Cell 214: Wuschel in Cell 214 [Cell 214] => (nothing)
   rate = dw * Wus_214
468. Removal of Wus in Cell 215: Wuschel in Cell 215 [Cell 215] => (nothing)
   rate = dw * Wus_215
469. Removal of Wus in Cell 216: Wuschel in Cell 216 [Cell 216] => (nothing)
   rate = dw * Wus_216
470. Removal of Wus in Cell 217: Wuschel in Cell 217 [Cell 217] => (nothing)
   rate = dw * Wus_217
471. Removal of Wus in Cell 218: Wuschel in Cell 218 [Cell 218] => (nothing)
   rate = dw * Wus_218
472. Removal of Wus in Cell 219: Wuschel in Cell 219 [Cell 219] => (nothing)
   rate = dw * Wus_219
473. Removal of Wus in Cell 220: Wuschel in Cell 220 [Cell 220] => (nothing)
   rate = dw * Wus_220
474. Removal of Wus in Cell 221: Wuschel in Cell 221 [Cell 221] => (nothing)
   rate = dw * Wus_221
475. Removal of Wus in Cell 222: Wuschel in Cell 222 [Cell 222] => (nothing)
   rate = dw * Wus_222
476. Removal of Wus in Cell 223: Wuschel in Cell 223 [Cell 223] => (nothing)
   rate = dw * Wus_223
477. Removal of Wus in Cell 224: Wuschel in Cell 224 [Cell 224] => (nothing)
   rate = dw * Wus_224
478. Removal of Wus in Cell 225: Wuschel in Cell 225 [Cell 225] => (nothing)
   rate = dw * Wus_225
479. Removal of Wus in Cell 226: Wuschel in Cell 226 [Cell 226] => (nothing)
   rate = dw * Wus_226
480. Removal of Wus in Cell 227: Wuschel in Cell 227 [Cell 227] => (nothing)
   rate = dw * Wus_227
481. Removal of Wus in Cell 228: Wuschel in Cell 228 [Cell 228] => (nothing)
   rate = dw * Wus_228
482. Removal of Wus in Cell 229: Wuschel in Cell 229 [Cell 229] => (nothing)
   rate = dw * Wus_229
483. Removal of Wus in Cell 230: Wuschel in Cell 230 [Cell 230] => (nothing)
   rate = dw * Wus_230
484. Removal of Wus in Cell 231: Wuschel in Cell 231 [Cell 231] => (nothing)
   rate = dw * Wus_231
485. Removal of Wus in Cell 232: Wuschel in Cell 232 [Cell 232] => (nothing)
   rate = dw * Wus_232
486. Removal of Wus in Cell 233: Wuschel in Cell 233 [Cell 233] => (nothing)
   rate = dw * Wus_233
487. Removal of Wus in Cell 234: Wuschel in Cell 234 [Cell 234] => (nothing)
   rate = dw * Wus_234
488. Removal of Wus in Cell 235: Wuschel in Cell 235 [Cell 235] => (nothing)
   rate = dw * Wus_235
489. Removal of Wus in Cell 236: Wuschel in Cell 236 [Cell 236] => (nothing)
   rate = dw * Wus_236
490. Removal of Wus in Cell 237: Wuschel in Cell 237 [Cell 237] => (nothing)
   rate = dw * Wus_237
491. Removal of Wus in Cell 238: Wuschel in Cell 238 [Cell 238] => (nothing)
   rate = dw * Wus_238
492. Removal of Wus in Cell 239: Wuschel in Cell 239 [Cell 239] => (nothing)
   rate = dw * Wus_239
493. Removal of Wus in Cell 240: Wuschel in Cell 240 [Cell 240] => (nothing)
   rate = dw * Wus_240
494. Removal of Wus in Cell 241: Wuschel in Cell 241 [Cell 241] => (nothing)
   rate = dw * Wus_241
495. Removal of Wus in Cell 242: Wuschel in Cell 242 [Cell 242] => (nothing)
   rate = dw * Wus_242
496. Removal of Wus in Cell 243: Wuschel in Cell 243 [Cell 243] => (nothing)
   rate = dw * Wus_243
497. Removal of Wus in Cell 244: Wuschel in Cell 244 [Cell 244] => (nothing)
   rate = dw * Wus_244
498. Removal of Wus in Cell 245: Wuschel in Cell 245 [Cell 245] => (nothing)
   rate = dw * Wus_245
499. Removal of Wus in Cell 246: Wuschel in Cell 246 [Cell 246] => (nothing)
   rate = dw * Wus_246
500. Removal of Wus in Cell 247: Wuschel in Cell 247 [Cell 247] => (nothing)
   rate = dw * Wus_247
501. Removal of Wus in Cell 248: Wuschel in Cell 248 [Cell 248] => (nothing)
   rate = dw * Wus_248
502. Removal of Wus in Cell 249: Wuschel in Cell 249 [Cell 249] => (nothing)
   rate = dw * Wus_249
503. Removal of Wus in Cell 250: Wuschel in Cell 250 [Cell 250] => (nothing)
   rate = dw * Wus_250
504. Removal of Wus in Cell 251: Wuschel in Cell 251 [Cell 251] => (nothing)
   rate = dw * Wus_251
505. Removal of Wus in Cell 252: Wuschel in Cell 252 [Cell 252] => (nothing)
   rate = dw * Wus_252
506. Removal of Wus in Cell 253: Wuschel in Cell 253 [Cell 253] => (nothing)
   rate = dw * Wus_253
507. Production of Y in Cell 1: Layer 1 Specifc Protein in Cell 1 [Cell 1] => Diffusible Wuschel Inhibitor in Cell 1 [Cell 1]
   rate = ky * L1SP_1
508. Production of Y in Cell 2: Layer 1 Specifc Protein in Cell 2 [Cell 2] => Diffusible Wuschel Inhibitor in Cell 2 [Cell 2]
   rate = ky * L1SP_2
509. Production of Y in Cell 3: Layer 1 Specifc Protein in Cell 3 [Cell 3] => Diffusible Wuschel Inhibitor in Cell 3 [Cell 3]
   rate = ky * L1SP_3
510. Production of Y in Cell 4: Layer 1 Specifc Protein in Cell 4 [Cell 4] => Diffusible Wuschel Inhibitor in Cell 4 [Cell 4]
   rate = ky * L1SP_4
511. Production of Y in Cell 5: Layer 1 Specifc Protein in Cell 5 [Cell 5] => Diffusible Wuschel Inhibitor in Cell 5 [Cell 5]
   rate = ky * L1SP_5
512. Production of Y in Cell 6: Layer 1 Specifc Protein in Cell 6 [Cell 6] => Diffusible Wuschel Inhibitor in Cell 6 [Cell 6]
   rate = ky * L1SP_6
513. Production of Y in Cell 7: Layer 1 Specifc Protein in Cell 7 [Cell 7] => Diffusible Wuschel Inhibitor in Cell 7 [Cell 7]
   rate = ky * L1SP_7
514. Production of Y in Cell 8: Layer 1 Specifc Protein in Cell 8 [Cell 8] => Diffusible Wuschel Inhibitor in Cell 8 [Cell 8]
   rate = ky * L1SP_8
515. Production of Y in Cell 9: Layer 1 Specifc Protein in Cell 9 [Cell 9] => Diffusible Wuschel Inhibitor in Cell 9 [Cell 9]
   rate = ky * L1SP_9
516. Production of Y in Cell 10: Layer 1 Specifc Protein in Cell 10 [Cell 10] => Diffusible Wuschel Inhibitor in Cell 10 [Cell 10]
   rate = ky * L1SP_10
517. Production of Y in Cell 11: Layer 1 Specifc Protein in Cell 11 [Cell 11] => Diffusible Wuschel Inhibitor in Cell 11 [Cell 11]
   rate = ky * L1SP_11
518. Production of Y in Cell 12: Layer 1 Specifc Protein in Cell 12 [Cell 12] => Diffusible Wuschel Inhibitor in Cell 12 [Cell 12]
   rate = ky * L1SP_12
519. Production of Y in Cell 13: Layer 1 Specifc Protein in Cell 13 [Cell 13] => Diffusible Wuschel Inhibitor in Cell 13 [Cell 13]
   rate = ky * L1SP_13
520. Production of Y in Cell 14: Layer 1 Specifc Protein in Cell 14 [Cell 14] => Diffusible Wuschel Inhibitor in Cell 14 [Cell 14]
   rate = ky * L1SP_14
521. Production of Y in Cell 15: Layer 1 Specifc Protein in Cell 15 [Cell 15] => Diffusible Wuschel Inhibitor in Cell 15 [Cell 15]
   rate = ky * L1SP_15
522. Production of Y in Cell 16: Layer 1 Specifc Protein in Cell 16 [Cell 16] => Diffusible Wuschel Inhibitor in Cell 16 [Cell 16]
   rate = ky * L1SP_16
523. Production of Y in Cell 17: Layer 1 Specifc Protein in Cell 17 [Cell 17] => Diffusible Wuschel Inhibitor in Cell 17 [Cell 17]
   rate = ky * L1SP_17
524. Production of Y in Cell 18: Layer 1 Specifc Protein in Cell 18 [Cell 18] => Diffusible Wuschel Inhibitor in Cell 18 [Cell 18]
   rate = ky * L1SP_18
525. Production of Y in Cell 19: Layer 1 Specifc Protein in Cell 19 [Cell 19] => Diffusible Wuschel Inhibitor in Cell 19 [Cell 19]
   rate = ky * L1SP_19
526. Production of Y in Cell 20: Layer 1 Specifc Protein in Cell 20 [Cell 20] => Diffusible Wuschel Inhibitor in Cell 20 [Cell 20]
   rate = ky * L1SP_20
527. Production of Y in Cell 21: Layer 1 Specifc Protein in Cell 21 [Cell 21] => Diffusible Wuschel Inhibitor in Cell 21 [Cell 21]
   rate = ky * L1SP_21
528. Production of Y in Cell 22: Layer 1 Specifc Protein in Cell 22 [Cell 22] => Diffusible Wuschel Inhibitor in Cell 22 [Cell 22]
   rate = ky * L1SP_22
529. Production of Y in Cell 23: Layer 1 Specifc Protein in Cell 23 [Cell 23] => Diffusible Wuschel Inhibitor in Cell 23 [Cell 23]
   rate = ky * L1SP_23
530. Production of Y in Cell 24: Layer 1 Specifc Protein in Cell 24 [Cell 24] => Diffusible Wuschel Inhibitor in Cell 24 [Cell 24]
   rate = ky * L1SP_24
531. Production of Y in Cell 25: Layer 1 Specifc Protein in Cell 25 [Cell 25] => Diffusible Wuschel Inhibitor in Cell 25 [Cell 25]
   rate = ky * L1SP_25
532. Production of Y in Cell 26: Layer 1 Specifc Protein in Cell 26 [Cell 26] => Diffusible Wuschel Inhibitor in Cell 26 [Cell 26]
   rate = ky * L1SP_26
533. Production of Y in Cell 27: Layer 1 Specifc Protein in Cell 27 [Cell 27] => Diffusible Wuschel Inhibitor in Cell 27 [Cell 27]
   rate = ky * L1SP_27
534. Production of Y in Cell 28: Layer 1 Specifc Protein in Cell 28 [Cell 28] => Diffusible Wuschel Inhibitor in Cell 28 [Cell 28]
   rate = ky * L1SP_28
535. Production of Y in Cell 29: Layer 1 Specifc Protein in Cell 29 [Cell 29] => Diffusible Wuschel Inhibitor in Cell 29 [Cell 29]
   rate = ky * L1SP_29
536. Production of Y in Cell 30: Layer 1 Specifc Protein in Cell 30 [Cell 30] => Diffusible Wuschel Inhibitor in Cell 30 [Cell 30]
   rate = ky * L1SP_30
537. Production of Y in Cell 31: Layer 1 Specifc Protein in Cell 31 [Cell 31] => Diffusible Wuschel Inhibitor in Cell 31 [Cell 31]
   rate = ky * L1SP_31
538. Production of Y in Cell 32: Layer 1 Specifc Protein in Cell 32 [Cell 32] => Diffusible Wuschel Inhibitor in Cell 32 [Cell 32]
   rate = ky * L1SP_32
539. Production of Y in Cell 33: Layer 1 Specifc Protein in Cell 33 [Cell 33] => Diffusible Wuschel Inhibitor in Cell 33 [Cell 33]
   rate = ky * L1SP_33
540. Production of Y in Cell 34: Layer 1 Specifc Protein in Cell 34 [Cell 34] => Diffusible Wuschel Inhibitor in Cell 34 [Cell 34]
   rate = ky * L1SP_34
541. Production of Y in Cell 35: Layer 1 Specifc Protein in Cell 35 [Cell 35] => Diffusible Wuschel Inhibitor in Cell 35 [Cell 35]
   rate = ky * L1SP_35
542. Production of Y in Cell 36: Layer 1 Specifc Protein in Cell 36 [Cell 36] => Diffusible Wuschel Inhibitor in Cell 36 [Cell 36]
   rate = ky * L1SP_36
543. Production of Y in Cell 37: Layer 1 Specifc Protein in Cell 37 [Cell 37] => Diffusible Wuschel Inhibitor in Cell 37 [Cell 37]
   rate = ky * L1SP_37
544. Production of Y in Cell 38: Layer 1 Specifc Protein in Cell 38 [Cell 38] => Diffusible Wuschel Inhibitor in Cell 38 [Cell 38]
   rate = ky * L1SP_38
545. Production of Y in Cell 39: Layer 1 Specifc Protein in Cell 39 [Cell 39] => Diffusible Wuschel Inhibitor in Cell 39 [Cell 39]
   rate = ky * L1SP_39
546. Production of Y in Cell 40: Layer 1 Specifc Protein in Cell 40 [Cell 40] => Diffusible Wuschel Inhibitor in Cell 40 [Cell 40]
   rate = ky * L1SP_40